4-Methylene-L-glutamine (cpd00814) in ModelSEED biochemistry

formula C6H10N2O3, charge 0, mass 158.0; SMILES C=C(C[C@H]([NH3+])C(=O)[O-])C(N)=O; InChIKey CEVQXWMPODOBRM-BYPYZUCNSA-N

Synonyms: (2S)-2-ammonio-4-carbamoylpent-4-enoate; (2S)-2-azaniumyl-4-carbamoylpent-4-enoate

KEGG C01109; MetaCyc CPD-74; ChEBI 57879

Formed in:
- ATP + NH3 + 4-Methylene-L-glutamate <=> PPi + AMP + H+ + 4-Methylene-L-glutamine (rxn01956, EC 6.3.1.7)
Consumed in:
- H2O + 4-Methylene-L-glutamine => NH3 + 4-Methylene-L-glutamate (rxn01957, EC 3.5.1.67)